Reaction: Thiamine diphosphate + 2-Acetolactate <-> Pyruvate + 2-(alpha-Hydroxyethyl)thiamine diphosphate (SABIO-RK)